Category: MS4A;Unknown_function
Organism: Homo sapiens
Source: Almen2009, classes

Members (13):
- MS4A1, MS4A10, MS4A12, MS4A13, MS4A2, MS4A3, MS4A4A, MS4A5, MS4A6A, MS4A6E, MS4A7, MS4A8, SMIM3